MNXR130534: galactokinase

Reaction: D-fucose + ATP = 6-Deoxy-D-galactose 1-phosphate + ADP
Not balanced or not checked.
Compounds:
- D-fucose (MNXM1364540; chebi:2179), C6H12O5, charge 0, SMILES C[C@H]1OC(O)[C@H](O)[C@@H](O)[C@H]1O
- ATP (MNXM3; chebi:30616), C10H12N5O13P3, charge -4, SMILES NC1=NC=NC2=C1N=CN2[C@@H]1O[C@H](COP(=O)([O-])OP(=O)([O-])OP(=O)([O-])[O-])[C@@H](O)[C@H]1O
- 6-Deoxy-D-galactose 1-phosphate (MNXM166629; sabiorkM:26616)
- ADP (MNXM40333; chebi:456216), C10H12N5O10P2, charge -3, SMILES NC1=NC=NC2=C1N=CN2[C@@H]1O[C@H](COP(=O)([O-])OP(=O)([O-])[O-])[C@@H](O)[C@H]1O
EC numbers: 2.7.1.6 (galactokinase)

The same reaction in each source database:
- SABIO-RK 11481: ATP + D-Fucose = ADP + 6-Deoxy-D-galactose 1-phosphate
